MNXR124066: trans-2-enoyl-CoA reductase (NADPH)

Reaction: NADP(+) (MNXM5) + a 2,3,4-saturated fatty acyl CoA (MNXM728069) = a 4-saturated (2E)-enoyl-CoA (MNXM728526) + NADPH (MNXM738702)
Not balanced or not checked.
Compounds:
- NADP(+) (MNXM5; chebi:58349), C21H25N7O17P3, charge -3, SMILES NC(=O)C1=CC=C[N+]([C@@H]2O[C@H](COP(=O)([O-])OP(=O)([O-])OC[C@H]3O[C@@H](N4C=NC5=C4N=CN=C5N)[C@H](OP(=O)([O-])[O-])[C@@H]3O)[C@@H](O)[C@H]2O)=C1
- a 2,3,4-saturated fatty acyl CoA (MNXM728069; chebi:71626), C25H37N7O17P3S*, charge -4, SMILES [*]CCCC(=O)SCCNC(=O)CCNC(=O)[C@H](O)C(C)(C)COP(=O)([O-])OP(=O)([O-])OC[C@H]1O[C@@H](N2C=NC3=C2N=CN=C3N)[C@H](O)[C@@H]1OP(=O)([O-])[O-]
- a 4-saturated (2E)-enoyl-CoA (MNXM728526; chebi:85097), C25H35N7O17P3S*, charge -4, SMILES [*]C/C=C/C(=O)SCCNC(=O)CCNC(=O)[C@H](O)C(C)(C)COP(=O)([O-])OP(=O)([O-])OC[C@H]1O[C@@H](N2C=NC3=C2N=CN=C3N)[C@H](O)[C@@H]1OP(=O)([O-])[O-]
- NADPH (MNXM738702; chebi:57783), C21H26N7O17P3, charge -4, SMILES NC(=O)C1=CN([C@@H]2O[C@H](COP(=O)([O-])OP(=O)([O-])OC[C@H]3O[C@@H](N4C=NC5=C4N=CN=C5N)[C@H](OP(=O)([O-])[O-])[C@@H]3O)[C@@H](O)[C@H]2O)C=CC1
EC numbers: 1.3.1.38 (trans-2-enoyl-CoA reductase (NADPH))

The same reaction in each source database:
- MetaCyc TRANSENOYLCOARED-RXN: a 2,3,4-saturated fatty acyl CoA + NADP+ <= a (2E)-2-enoyl-CoA + NADPH + H+
